Caption: PP2Acα is essential for the proper termination of liver regeneration after partial hepatectomy through dephosphorylation of key molecules in multiple signaling pathways. A. Dramatic global phosphorylation changes in PP2Acα−/− mice compared to wild type mice in the termination of liver regeneration, as shown by enrichment-based clustering on KEGG pathways. B. KEGG pathways with markedly up-regulated phosphorylation in PH-KO/PH-WT in the termination of liver regeneration. C-D. In contrary to the efficient down-regulation in wild type mice to facilitate the termination of liver regeneration (C), glucagon signaling pathway is consistently activated in PP2Acα−/− mice at day 5 after PH (D).
Paper: Global Phosphoproteomic Analysis Reveals Significant Metabolic Reprogramming in the Termination of Liver Regeneration in Mice. Jingzi Zhang, et al. J Proteome Res. ;19(4):1788-1799. PMC7205775, F6
Pathway figure: PP2AcA is essential for the proper termination of liver regeneration after partial hepatectomy through dephosphorylation of key molecules in multiple signaling pathways
